Protein complexes predicted from mass spectrometry experiments, hu.MAP 3.0, confidence level 6 of 6 (1 is the highest)
Organism: Homo sapiens

Complex 12080.1: TIMP3, WFDC6
Complex 12081.1: RFXAP, TRAF3IP2, BCAR3, RASAL1, BCAR1, NEDD9, BEX5, SH2D3C, SH2D3A, RHCG
Complex 12082.1: SCG5, L1TD1, CHAC1
Complex 12083.1: ANK3, MAPK8IP2, TTLL4, AHSP, MAPK8IP3, MAPK8IP1
Complex 12084.1: PRMT2, SAMD13, PSRC1, USP51, L3MBTL3, SHANK3
Complex 12085.1: PAGE2B, RAET1L, ZDHHC23
Complex 12086.1: ROCK2, ROCK1, SPRTN
Complex 12087.1: DDTL, NFU1, DUSP10
Complex 12088.1: TRAF5, FRYL, FRY, MYPN, HOMER1, CEP192, SOX17, HOMER2, HOMER3
Complex 12089.1: B3GAT3, NDST3, NDST4
Complex 12090.1: POP7, RPP40, RPP14, POP4, RPP30, ENOX2, RMP24, UBE2NL, ENOX1, POP5, RPP25, RPP21, IBTK
Complex 12091.1: IMPA2, AIRE, IFNA4, CTSH, ZIC1, PSAPL1, GDPD3, APTX, SLCO6A1, SDR9C7, ALOXE3, RNASE7, PLK2, THAP10
Complex 12092.1: CABP2, CABP1, SIX4
Complex 12093.1: U2AF1, RRP36, G3BP2
Complex 12094.1: NRM, HS3ST6, HS3ST2, HS3ST4
Complex 12095.1: CXCL14, TRPM3
Complex 12096.1: JAK2, NRAS, ANXA11, ADIRF, ARHGAP18, SERINC2
Complex 12097.1: CDC16, PLCH1
Complex 12098.1: GBP1, GBP2, CASP6, GBP7, GBP5, GBP3
Complex 12099.1: ECHS1, ECI1
Complex 12100.1: DUS1L, FLAD1, FSCN3, FOXD3
Complex 12101.1: TNFSF10, SP6, MON1A, DNAAF3, RMC1
Complex 12102.1: HERC1, ATAT1, FAM194C
Complex 12103.1: CCDC172, CCDC122, MIPOL1, LRRC39, NINL
Complex 12104.1: UTP25, ZNF653, CHD7
Complex 12105.1: ARHGEF11, PAK4, FAM124B, PAK5
Complex 12106.1: SERPINA5, PAEP, PGC, TGM4, MUC6, LRGUK
Complex 12107.1: ARVCF, CIT, TAX1BP3, AXIN1, CTNND1, NR3C1, AR, CDH1, CDH2, ZBTB25, APC, CTNNA2, CTNNA1, CTNNB1, CDH4, CDH8, CDH11, CDH12, CDH15, MTERF2, AMER1, CDH24, ZFP82, PKP4, RTKN, CTNNBIP1, NINJ2, MAP10, CTNNA3, CDH10
Complex 12108.1: ZNF81, KLHL40, CEP85L
Complex 12109.1: CEP162, KCTD8, SYNE2, CAPN6
Complex 12110.1: ZSCAN9, LRRC14, ZNF232
Complex 12111.1: SUPT5H, TULP2, PCF11, NFIC, MYZAP, POLR2G, SUPT4H1, ELOA, RPRD2, CDC73, CTR9, PAF1, LEO1, IWS1, SETD5, SKIC8
Complex 12112.1: UBXN7, CDC34, UBE2R2, TCEANC2
Complex 12113.1: NDST3, KCTD13, NDST4
Complex 12114.1: GNA14, GPR65, CYGB
Complex 12115.1: RUFY3, RUFY2, GLT1D1, RUFY1
Complex 12116.1: ABCA8, CST4, CST1, CRH, HBQ1, CST2, P0DTE8, CA6, CST5, RCAN2, PLEKHG6, AKNAD1, HID1, C10orf53, ZNF491, MUC7, RNF141, CRYGN, BPIFA2
Complex 12117.1: CTAGE8, CREM, CTAGE6, MIA2, CTAGE1
Complex 12118.1: FKBP1A, TP53I3, FAM149B1
Complex 12119.1: UTY, KMT2D, PAXIP1, PAGR1
